Organism: Homo sapiens

Steps in order:

(1) Translocation of NuMA to the centrosomes
Reaction: Mature centrosomes enriched in gamma-TURC complexes + p-T2055-NUMA1 homodimer → Mature centrosome enriched in gamma-TURC:p-T2055-NUMA1 homodimer
Compartment: cytosol
After the nuclear envelope breakdown, phosphorylated NuMA rapidly moves to the centrosomal region (Compton and Luo 1995, Hsu and Yeh 1996, Kotak et al. 2013).
Where:
  Mature centrosomes enriched in gamma-TURC complexes = complex of centrosome, gamma-TuRC
  centrosome = complex of ALMS1, Cep290, Cep57, SSNA1, NINL, DYNLL1, PCM1, CEP250, NEK2, PRKACA, TUBA1A, TUBB4A, DCTN3, TUBA4A, TUBG1, Cep152, OFD1, TUBB4B, FOP (CEP43), YWHAG, Cep192, Cep78, CDK5RAP2, SFI1, AKAP9, Cep72, CSNK1E, NDE1, CCP110, Cep164, CPAP, Cep76, PCNT, Cep41, DYNC1I2, CSNK1D, SDCCAG8, Cep63, Cep131, NEDD1, Clasp1, CDK1, PLK4, PRKAR2B, ODF2, Cep135, DCTN1-2, CETN2, PLK1, MAPRE1, CKAP5, YWHAE, TUBB, DCTN2, HSP90AA1(2-732), HAUS complex, ACTR1A, DYNC1H1, CNTRL, PPP2R1A, PAFAH1B1, Cep70
  HAUS complex = complex of HAUS5, HAUS6, HAUS1, HAUS3, HAUS8, HAUS2, HAUS4, HAUS7
  gamma-TuRC = complex of TUBGCP5, MZT1, TUBGCP4, MZT2B, NME7, 6 gamma-TuSC, TUBGCP6, NEDD1, MZT2A
  gamma-TuSC = complex of TUBG1, TUBG2, TUBGCP3, TUBGCP2
  p-T2055-NUMA1 homodimer = complex of 2 p-NUMA1
  p-NUMA1: with O-phospho-L-threonine at 2055
  Mature centrosome enriched in gamma-TURC:p-T2055-NUMA1 homodimer = complex of Mature centrosomes enriched in gamma-TURC complexes, p-T2055-NUMA1 homodimer
Evidence (PubMed): 7769006, 8838651, 23921553
Follows, from another pathway: CCNB1:p-T160-CDK1 phosphorylates NUMA1
Next: step 2

(2) Association of NuMA with microtubules
Reaction: Mature centrosome enriched in gamma-TURC:p-T2055-NUMA1 homodimer + Microtubule → p-T2055-NUMA1 homodimer:Mature centrosome:nucleated microtubules
Compartment: cytosol
NuMA can interact with microtubules by direct binding to tubulin. Binding occurs through amino acids 1868-1967 of human NuMA (tail IIA) and appears to play a role in the organization of the spindle poles by stably crosslinking microtubule fibers (Haren and Merdes 2002). While the exact mechanism of microtubule bundling is not known, NuMA has been shown to form large fibrous networks (Saredi et al. 1996, Gueth-Hallonet et al.1998, Harborth et al.1999) apparently as a result of dimerization of the NuMA rod domains followed by association of multiple NuMA dimers through their tail domains.
Where:
  Microtubule = complex of 13 Microtubule protofilament
  p-T2055-NUMA1 homodimer:Mature centrosome:nucleated microtubules = complex of p-T2055-NUMA1 homodimer, Mature centrosome:nucleated microtubules
  Mature centrosome:nucleated microtubules = complex of Mature centrosomes enriched in gamma-TURC complexes, Microtubule
Evidence (PubMed): 8907707, 10075938, 11956313, 9743603

Participating genes (80): ACTR1A, AKAP9, ALMS1, CCP110, CDK1, CDK5RAP2, CEP131, CEP135, CEP152, CEP164, CEP192, CEP250, CEP290, CEP41, CEP43, CEP57, CEP63, CEP70, CEP72, CEP76, CEP78, CETN2, CKAP5, CLASP1, CNTRL, CPAP, CSNK1D, CSNK1E, DCTN1, DCTN2, DCTN3, DYNC1H1, DYNC1I2, DYNLL1, HAUS1, HAUS2, HAUS3, HAUS4, HAUS5, HAUS6, HAUS7, HAUS8, HSP90AA1, MAPRE1, MZT1, MZT2A, MZT2B, NDE1, NEDD1, NEK2, NINL, NME7, NUMA1, ODF2, OFD1, PAFAH1B1, PCM1, PCNT, PLK1, PLK4, PPP2R1A, PRKACA, PRKAR2B, SDCCAG8, SFI1, SSNA1, TUBA1A, TUBA4A, TUBB, TUBB4A, TUBB4B, TUBG1, TUBG2, TUBGCP2, TUBGCP3, TUBGCP4, TUBGCP5, TUBGCP6, YWHAE, YWHAG

Pathway: Recruitment of NuMA to mitotic centrosomes
Reactome R-HSA-380320; GO: regulation of mitotic spindle organization (GO:0060236)

Part of: Mitotic Prometaphase

The NuMA protein, which functions as a nuclear matrix protein in interphase (Merdes and Cleveland 1998), redistributes to the cytoplasm following nuclear envelope breakdown where it plays an essential role in formation and maintenance of the spindle poles (Gaglio, et al., 1995; Gaglio, et al., 1996; Merdes et al, 1996). The mitotic activation of NuMA involves Ran-GTP-dependent dissociation from importin (Nachury et al, 2001, Wiese et al, 2001). NuMA is transported to the mitotic poles where it forms an insoluble crescent around centrosomes tethering microtubules into the bipolar configuration of the mitotic apparatus (Merdes et al., 2000; Kisurina-Evgenieva et al, 2004). Although NuMA is not a bona fide constituent of the mitotic centrosome but rather a protein associated with microtubules at the spindle pole, specific splice variants of NuMA have been identified that associate with the centrosome during interphase (Tang et al, 1994).
Evidence (PubMed): 7962183, 10811826, 9394013, 15561764, 8898198, 7593190, 8896597, 11163243, 11229403